EC 1.14.11.70: 7-deoxycylindrospermopsin hydroxylase

Reaction catalysed:
- 7-deoxycylindrospermopsin + 2-oxoglutarate + O2 = cylindrospermopsin + succinate + CO2
- 7-deoxycylindrospermopsin + 2-oxoglutarate + O2 = 7-epi-cylindrospermopsin + succinate + CO2
Comments:
- Requires Fe(II).
- The enzyme, found in some cyanobacterial species, catalyzes the last step in the biosynthesis of the toxins cylindrospermopsin and 7-epi-cylindrospermopsin.
- The ratio of the two products differs among different strains.
Class: Oxidoreductases (EC 1.-.-.-) > Acting on paired donors, with incorporation or reduction of molecular oxygen. The oxygen incorporated need not be derived from O2 (EC 1.14.-.-) > With 2-oxoglutarate as one donor, and incorporation of one atom each of oxygen into both donors (EC 1.14.11.-)
Rhea reactions: 7-deoxycylindrospermopsin + 2-oxoglutarate + O2 = cylindrospermopsin + succinate + CO2 (RHEA:18757); 7-deoxycylindrospermopsin + 2-oxoglutarate + O2 = 7-epi-cylindrospermopsin + succinate + CO2 (RHEA:61612)
